a 7-methyloctanoyl-[acp] (cpd48546) in ModelSEED biochemistry

formula C23H42N3O9PR2S, charge 0; SMILES *[NH2+][C@@H](COP(=O)([O-])OCC(C)(C)[C@@H](O)C(=O)NCCC(=O)NCCSC(=O)CCCCCC(C)C)C(*)=O

MetaCyc 7-Methyloctanoyl-ACPs

Consumed in:
- Malonyl-acyl-carrierprotein- + a 7-methyloctanoyl-[acp] <=> CO2 + ACP + a 9-methyl-3-oxodecanoyl-[acp] (rxn57400)
- NAD + a 7-methyloctanoyl-[acp] <=> NADH + H+ + a (2E)-7-methyloct-2-enoyl-[acp] (rxn57741)
- NADP + a 7-methyloctanoyl-[acp] <=> NADPH + H+ + a (2E)-7-methyloct-2-enoyl-[acp] (rxn58021)